Model showing how decreased expression of SRSF2 affects apoptotic pathways in renal cancer cells
Decreased Expression of SRSF2 Splicing Factor Inhibits Apoptotic Pathways in Renal Cancer. Hanna Kędzierska, et al. Int J Mol Sci. 2016 Oct;17(10):1598. PMC5085631, F6

The model showing how decreased expression of SRSF2 affects apoptotic pathways in renal cancer cells. The changes introduced by the depletion of SRSF2 are shown with the following colours: green, decreased expression; and red, increased expression. The arrows indicate activation, bar-headed lines indicate inhibition. Grey dotted arrow indicates release of cytochrome c. Black dotted arrows indicate final effect on apoptosis. In the extrinsic apoptotic pathway (left side of the drawing) depletion of SRSF2 results in downregulated expression of genes coding for death receptors (TNFRSF1B and TNFRSF9) and CRADD that recruits caspase-2 to complex with death receptors. Additionally, the expression of TRAIL-β, a non-active splice variant of a ligand of the TNFRSF10 receptor [] is decreased. Overexpressed caspase-8L interferes with the binding of caspase-8a to FADD (Fas-associated death domain-containing protein) and counteracts its activation []. Likewise, caspase-8 activation is probably hindered by overexpression of the new splice variant of CFLAR, coding for Usurpin β []. In the intrinsic apoptotic pathway (right side of the drawing) BAX and BAK oligomerize, trigger permeabilization of the outer mitochondrial membrane and release of cytochrome c. The proapototic activity of BAX and BAK is counteracted by antiapoptotic proteins of BCL-2 family (MCL-1L, BCL-XL, BCL-2, BCL2L2, and BCL2A1) []. In cells with lowered expression of SRSF2, the concurrent decrease of antiapoptotic BCL2A1 and BCL2L2 might be overcome by diminished expression of proapoptotic BimS (the most powerful pro-apoptotic isoform of BIM variants) that inhibits the activity of antiapoptotic BCL2 proteins and directly activates BAX [,,]. A decrease of BimS may, thus, lead to, on one hand, diminished activation of BAX, and on the other hand, to inefficient inhibition of BCL-2 proteins, allowing them to inhibit BAX and BAK. A similar effect is exerted by decreased expression of proapoptotic MCL-1S that acts as an inhibitor of antiapoptotic MCL-1L []. The antiapoptotic effect of SRSF2 depletion is possibly executed by diminished activity of caspase-9, resulting from: (1) decreased expression of caspase-9a; (2) increased expression of caspase-9b that inhibits Apaf-1-mediated activation of caspase-9a [,]; (3) decreased expression of Smac3 which inactivates XIAP that acts as caspases’ inhibitor; and (4) decreased expression of proapoptotic Surv-2B that acts as an activator of caspase-9 []. Notably, the expression of antiapoptotic survivin is not changed by SRSF2 silencing. Finally, decreased expression of SRSF2 results in upregulation of TP53, which inhibits apoptosis in renal cancer cells [,,,,].

Candidate Homo sapiens genes, from OCR of the figure and alias matching: TNFRSF1B, TNFRSF9, TRADD, TRAF2, FADD, CRADD, CFLAR, XIAP, BCL2L2, BAX
